# tylactone mycaminosyltransferase auxiliary protein
KEGG ortholog K15990
Symbol: tylMIII

Reactions catalysed:
  Tylactone + dTDP-D-mycaminose <=> 5-O-beta-D-Mycaminosyltylactone + dTDP (R06450)

Pathways:
  Biosynthesis of 12-, 14- and 16-membered macrolides (map00522)
  Type I polyketide structures (map01052)
  Metabolic pathways (map01100)
  Biosynthesis of secondary metabolites (map01110)

Modules:
  Tylosin biosynthesis, methylmalonyl-CoA + malonyl-CoA => tylactone => tylosin (M00773)

Functional classification:
  KEGG Orthology (KO) > Brite Hierarchies > Protein families: metabolism > Polyketide biosynthesis proteins
  Polyketide biosynthesis proteins > Polyketide tailoring proteins > Glycosyltransferase

References:
  Gandecha AR et al. Analysis of four tylosin biosynthetic genes from the tylLM region of the Streptomyces fradiae genome. Gene 184:197-203 (1997) PMID:9031628
  Melancon CE 3rd et al. Characterization of tylM3/tylM2 and mydC/mycB pairs required for efficient glycosyltransfer in macrolide antibiotic biosynthesis. J Am Chem Soc 126:16726-7 (2004) doi:10.1021/ja043900e
